Regulon: SO2282 regulon
Species: Shewanella baltica OS155
Database: RegPrecise 3
Biological process: Metabolite transport
Regulator family: GntR/MocR
Regulator locus tag: Sbal_2383
Regulog: SO2282 - Shewanellaceae
Regulator type: Transcription factor
Size: 3 genes in 3 operons
Method: comparative genomics reconstruction; positions are relative to the first gene's start codon

Regulated operons:
- SO2282. Sites: AATTGTATG-(0)-CATACATTT at -82 (score 7.6); TATTGTCAT-(1)-AGTACAATC at -7 (score 7.7). Genes: SO2282 (Sbal_2383): Transcriptional regulator, GntR family.
- PF07690. Site: AATTGTTCT-(0)-AGTACAATT at -79 (score 7.6). Genes: PF07690 (Sbal_2385): Drug resistance transporter, Bcr/CflA subfamily.
- PF01810. Sites: GATTGTACT-(1)-ATGACAATA at -68 (score 7.7); AAATGTATG-(0)-CATACAATT at 8 (score 7.6). Genes: PF01810 (Sbal_2382): Transporter, LysE family.
